Relations of Homo sapiens PDE4DIPP2 in Comparative Toxicogenomics Database, through Pathway Commons

PDE4DIPP2 is affected by acrylamide [PMID 32763439].